Curated chemical-gene interactions, Comparative Toxicogenomics Database
Organism: Oryzias latipes

The compound results in increased expression of mRNA:
- GAP43 (PMID 27146889)

The compound results in decreased expression of mRNA:
- SHH (PMID 27146889)

Compound: tris(chloroethyl)phosphate (MeSH C031324)
